SNX18P13 (Homo sapiens): relations recorded in Comparative Toxicogenomics Database

SNX18P13 is affected by aristolochic acid A [PMID 33212167].